hsa-miR-4687-3p
Homo sapiens, DIANA-TarBase

Experimentally supported targets (4):
PWWP2A, CD247, KDM3B, MAGED2
